MAGOH: innate immunity interactions
Curated in InnateDB. Organism: Homo sapiens.

- BMI1 interacts with MAGOH (physical association). coimmunoprecipitation, epithelial cell, prostate gland, PMID 24457600; affinity chromatography technology, PMID 24457600
- Complex of 3 interactors (physical association). anti bait coimmunoprecipitation, epithelial cell, cervical cancer cell line, PMID 19417104
- Complex of 6 interactors (physical association). anti bait coimmunoprecipitation, epithelial cell, cervical cancer cell line, PMID 19417104
- EZH2 interacts with MAGOH (physical association). anti bait coimmunoprecipitation, epithelial cell, prostate gland, PMID 24457600; affinity chromatography technology, PMID 24457600
- RNF2 interacts with MAGOH (physical association). coimmunoprecipitation, epithelial cell, prostate gland, PMID 24457600; affinity chromatography technology, PMID 24457600
- SUZ12 interacts with MAGOH (physical association). anti bait coimmunoprecipitation, epithelial cell, prostate gland, PMID 24457600; affinity chromatography technology, PMID 24457600